Relations of Homo sapiens TIMM10B in Comparative Toxicogenomics Database, through Pathway Commons
Pathway Commons computed the links between genes from records about chemicals. Many just mean that two genes share a chemical or a treatment in the cited papers.

TIMM10B has its expression controlled by ESR1 [PMID 20884965]; PPARA [PMID 19710929].
TIMM10B is affected by 1-chloro-2,4-dinitrobenzene; CGP 52608 [PMID 28238834]; acrylamide [PMID 32763439]; aristolochic acid A [PMID 33212167]; atrazine [PMID 22378314]; benzo[a]pyrene diol epoxide I [PMID 19150397]; cadmium atom [PMID 35301059]; copper(II) oxide [PMID 22077320]; copper(II) sulfate [PMID 19549813]; cyclosporin A [PMID 20106945, 27989131]; doxorubicin [PMID 29803840]; genistein [PMID 20884965]; lead(0) [PMID 19921347]; leflunomide [PMID 28988120, 29427785]; nickel dichloride [PMID 17312168]; paracetamol [PMID 17585979, 25704631]; pirinixic acid [PMID 19710929]; quercetin [PMID 21632981]; resorcinol [PMID 22623647]; sodium arsenite [PMID 17879257]; urethane [PMID 28818685]; valproic acid [PMID 23179753, 29154799].
TIMM10B is in a complex with RORA.